High-throughput cluster 302
Organism: Saccharomyces cerevisiae S288C
Source: YHTP2008, clusters from affinity purification and mass spectrometry

Subunits:
1. SPN1
2. SPT6